Reaction: L-threonine [side 1] + L-arginine [side 2] = L-threonine [side 2] + L-arginine [side 1]
Mass and charge balanced. Transport between compartments.
Compounds:
- L-threonine (MNXM142; chebi:57926), C4H9NO3, charge 0, SMILES C[C@@H](O)[C@H]([NH3+])C(=O)[O-]
- L-arginine (MNXM739527; chebi:32682), C6H15N4O2, charge 1, SMILES NC(=[NH2+])NCCC[C@H]([NH3+])C(=O)[O-]

The same reaction in each source database:
- BiGG: L-Arginine [cytosol] + L-Threonine [extracellular] = L-Threonine [cytosol] + L-Arginine [extracellular]
- VMH: L-threonine [cytosol] + L-arginine [extracellular] => L-threonine [extracellular] + L-arginine [cytosol]

Names: Amino Acid-Polyamine-Organocation (APC)
EC numbers: 2.A.3.8.15
Source identifiers: BiGG r2021, VMH r2021
MetaNetX MNXR105932
